# compound 3 [PMID: 26055709]
Type: synthetic organic

Targets:
- phosphodiesterase 12 [PDE12] (inhibitor, inhibition; pIC50 7.7; human; PMID 26055709)
- phosphodiesterase 12 [PDE12] (inhibitor, inhibition; pKi 7.8; human; PMID 26055709)